Organism: Homo sapiens
Source: TRRUST v2
Content: regulatory links found by sentence-based text mining and checked by hand

Activated targets (1):
- AR (androgen receptor): PMID 11117529

Repressed targets (3):
- MYCN (MYCN proto-oncogene, bHLH transcription factor): PMID 21123453
- LRRN3 (leucine rich repeat neuronal 3): PMID 21908575
- MUC1 (mucin 1, cell surface associated): PMID 17717071

Transcription factor: PIAS2 (protein inhibitor of activated STAT 2)
